A drug

Properties
* Formula: C19H15ClN8
* Exact mass: 390.1108
* Mol weight: 390.83

Efficacy
* Antineoplastic, Phosphatidylinositol 3-kinase inhibitor

Targets
* PIK3CD

Pathways of the targets
* Phosphatidylinositol signaling system (hsa04070)
* PI3K-Akt signaling pathway (hsa04151)
* Pathways in cancer (hsa05200)

Class
* Antineoplastic
* DG03139  PI3K inhibitor

The drug described above: Amdizalisib (USAN/INN)
KEGG drug D12514

Classification
* Drug groups > Antineoplastic > DG03139  PI3K inhibitor
* Target-based classification of drugs > Enzymes > Transferases (EC2) > Phosphotransferase > PIK3CD

Cross-references
* CAS: 1894229-05-0
* PubChem: 497620927
